Ligand: Gpc6
Organism: Mus musculus
Protein name: Glypican-6

Receptors in cell-cell communication lists:
- Lrrtm4 (Leucine-rich repeat transmembrane neuronal protein 4): listed by ConnectomeDB2025; inferred from the human pair; PMID 23911103